Curated chemical-gene interactions, Comparative Toxicogenomics Database
Organism: organism not stated

The compound binds to protein:
- F2 (PMID 7923645)

Interactions in context:
- the compound binds to and results in decreased activity of F2 protein (PMID 22207716)

Compound: Hirudins (MeSH D006629)
